EC 3.4.15.5: peptidyl-dipeptidase Dcp

Other names: dipeptidyl carboxypeptidase
Class: Hydrolases (EC 3.-.-.-) > Acting on peptide bonds (peptidases) (EC 3.4.-.-) > Peptidyl-dipeptidases (EC 3.4.15.-)
Reaction catalysed:
- Hydrolysis of unblocked, C-terminal dipeptides from oligopeptides, with broad specificity. Does not hydrolyze bonds in which P1' is Pro, or both P1 and P1' are Gly
Comments:
- Inhibited by captopril, as is peptidyl-dipeptidase A.
- Belongs to peptidase family M3.
- Formerly EC 3.4.15.3.
Cofactors recorded on its proteins: Zn(2+) (2)

Swiss-Prot proteins (2 in 2 organisms):
- Escherichia coli (strain K12): dcp (P24171)
- Salmonella typhimurium (strain LT2 / SGSC1412 / ATCC 700720): dcp (P27236)
